UMP biosynthesis via salvage pathway in Bacillus thuringiensis subsp. konkukian (strain 97-27)

Class: Pyrimidine metabolism

Sub-pathway: UMP from uracil
Step 1 of 1: Uracil phosphoribosyltransferase, gene upp (BT9727_4997), UniProt Q6HAX0, EC 2.4.2.9
  UMP + diphosphate = 5-phospho-alpha-D-ribose 1-diphosphate + uracil [RHEA:13017]
  Cofactors: Mg(2+)
  Regulation: Allosterically activated by GTP.
  Evidence for the pathway: by sequence model

Sub-pathway: UMP from uridine
Step 1 of 1: Uridine kinase, gene udk (BT9727_4113), UniProt Q6HDE5, EC 2.7.1.48
  uridine + ATP = UMP + ADP + H(+) [RHEA:16825]
  cytidine + ATP = CMP + ADP + H(+) [RHEA:24674]
  Location: Cytoplasm
  Evidence for the pathway: by sequence model
